An enzyme

## Reaction
  geranylgeranyl diphosphate + H2O = verrucosan-2beta-ol + diphosphate

## Reactions in KEGG
  Geranylgeranyl diphosphate + H2O <=> Verrucosan-2beta-ol + Diphosphate (R13101)

## Substrates
  geranylgeranyl diphosphate; H2O

## Products
  verrucosan-2beta-ol; diphosphate

Name of this enzyme: verrucosan-2beta-ol synthase
EC 4.2.3.208
Class: Lyases > Carbon-oxygen lyases > Acting on phosphates
Systematic name: geranylgeranyl-diphosphate diphosphate-lyase (verrucosan-2beta-ol-forming)
Also called: ChlTC2

## Comment
  Requires Mg2+. Characterized from the bacterium Chloroflexus aurantiacus.

## Orthologs
  verrucosan-2beta-ol synthase (chlTC2, K26352)

## History
  EC 4.2.3.208 created 2022

## References
  Yang YL et al. Discovery and Characterization of a New Family of Diterpene Cyclases in Bacteria and Fungi. Angew Chem Int Ed Engl 56:4749-4752 (2017) PMID:28371074
